# Plumbagin
KEGG compound C10387

Properties
* Formula: C11H8O3
* Exact mass: 188.0473
* Mol weight: 188.18

Cross-references
* CAS: 481-42-5
* PubChem: 12573
* ChEBI: 8273
* KNApSAcK: C00002852
* PDB-CCD: 90R[PDBj]
* NIKKAJI: J5.778I
